# Nuclear receptor
Organism: Homo sapiens
Source: Lambert2018, binding domain

Members (46):
1. AR, ESR1, ESR2, ESRRA, ESRRB, ESRRG, HNF4A, HNF4G, NR1D1, NR1D2, NR1H2, NR1H3, NR1H4, NR1I2, NR1I3, NR2C1, NR2C2, NR2E1, NR2E3, NR2F1, NR2F2, NR2F6, NR3C1, NR3C2, NR4A1, NR4A2, NR4A3, NR5A1, NR5A2, NR6A1, PGR, PPARA, PPARD, PPARG, RARA, RARB, RARG, RORA, RORB, RORC, RXRA, RXRB, RXRG, THRA, THRB, VDR